PCK1 (phosphoenolpyruvate carboxykinase 1 (soluble))
Signalling relations curated in SPIKE. Organism: Homo sapiens.

- Upstream: FOXO1-CEBPA  activates (+) PCK1 by transcription regulation [van der Vos 2008, PMID 18391971]
- Upstream: FOXO1 activates (+) PCK1 by transcription regulation [Sekine 2007, PMID 17627282]
- Upstream: RARA regulates (effect not stated) PCK1 by transcription regulation [Balmer 2005, PMID 16081280]